MNXR105960: Amino Acid-Polyamine-Organocation (APC)

Reaction: L-histidine (MNXM1107769) [side 1] + L-asparagine (MNXM1107821) [side 2] = L-histidine (MNXM1107769) [side 2] + L-asparagine (MNXM1107821) [side 1]
Mass and charge balanced. Transport between compartments.
EC numbers: 2.A.3.8.15

The same reaction in each source database:
- BiGG r2051 (Amino Acid-Polyamine-Organocation (APC)): L-Histidine [cytosol] + L-Asparagine [extracellular] = L-Asparagine [cytosol] + L-Histidine [extracellular]
- VMH r2051: L-asparagine [cytosol] + L-histidine [extracellular] => L-asparagine [extracellular] + L-histidine [cytosol]
